Kinetic measurements of one enzymatic reaction
Bos taurus: ethanolaminephosphotransferase (EC 2.7.8.1), SELENOI (Q17QM4). Source: Purification of ethanolaminephosphotransferase from bovine liver microsomes (PMID 9931448).
  - forward direction; tissue liver; cofactor Mn2+; rate law Michaelis-Menten; 37 °C; concentration(Mn2+) 0.01 M, Km(CDPethanolamine) 5.7e-07 ± 4e-08 M, Vmax 4.2e-06 mol s^-1 g^-1, concentration(unknown compound) 0.001 mg/ml, concentration(CDPethanolamine) 2.6e-07 to 1.3e-05 M, concentration(1,2-Diacyl-sn-glycerol) 0.003 M
  - forward direction; tissue liver; inhibited by CDPcholine; cofactor Mn2+; rate law Michaelis-Menten; 37 °C; concentration(CDPcholine) 1e-05 M, concentration(1,2-Diacyl-sn-glycerol) 0.003 M, concentration(Mn2+) 0.01 M, concentration(unknown compound) 0.001 mg/ml, concentration(CDPethanolamine) 2.6e-07 to 1.3e-05 M, Km(CDPethanolamine) 7.1e-07 M
  - forward direction; tissue liver; inhibited by CDPcholine; cofactor Mn2+; rate law Michaelis-Menten; 37 °C; concentration(CDPcholine) 0.0001 M, concentration(unknown compound) 0.001 mg/ml, concentration(CDPethanolamine) 2.6e-07 to 1.3e-05 M, Km(CDPethanolamine) 2.5e-06 M, concentration(1,2-Diacyl-sn-glycerol) 0.003 M, concentration(Mn2+) 0.01 M
Homo sapiens: ethanolaminephosphotransferase (EC 2.7.8.1), SELENOI (Q9C0D9). Source: Identification and characterization of human ethanolaminephosphotransferase1 (PMID 17132865).
  - forward direction; cofactor Mn2+; recombinant; pH 8, 37 °C; concentration(1,2-Diacyl-sn-glycerol) 0.0005 M, Km(CDPethanolamine) 1.8e-06 M, concentration(CDPethanolamine) 0 to 5e-05 M, Vmax 1.272e-09 mol s^-1 g^-1, concentration(Mn2+) 0.005 M
Homo sapiens: ethanolaminephosphotransferase (EC 2.7.8.1), CEPT1 (Q9Y6K0). Source: Cloning and expression of a human choline/ethanolaminephosphotransferase: synthesis of phosphatidylcholine and phosphatidylethanolamine (PMID 10191259).
  - forward direction; cofactor Mg2+; rate law Michaelis-Menten; recombinant; pH 8, 37 °C; Km(CDPethanolamine) 0.000101 M, Vmax 7.25e-08 mol s^-1 g^-1, concentration(1,2-Diacyl-sn-glycerol) 0.001 M, concentration(CDPethanolamine) 0 to 0.0002 M, concentration(Mg2+) 0.02 M
  - forward direction; cofactor Mg2+; rate law Michaelis-Menten; recombinant; pH 8, 37 °C; concentration(CDPethanolamine) 0 to 0.0002 M, concentration(Mg2+) 0.02 M, Vmax 4.017e-08 mol s^-1 g^-1, Km(CDPethanolamine) 0.000133 M, concentration(1,2-Diacyl-sn-glycerol) 0.001 M
Homo sapiens: ethanolaminephosphotransferase (EC 2.7.8.1), CEPT1 (Q9Y6K0). Source: PC and PE synthesis: mixed micellar analysis of the cholinephosphotransferase and ethanolaminephosphotransferase activities of human choline/ethanolamine phosphotransferase 1 (CEPT1) (PMID 12216837).
  - forward direction; activated by Phosphatidylcholine; rate law Michaelis-Menten; recombinant; pH 8, 25 °C; concentration(unknown compound) 0.1 to 0.25 mg/ml, concentration(Phosphatidylcholine) 0.1 mol, Km(CDPethanolamine) 9.8e-05 M, Vmax 1.367e-07 mol s^-1 g^-1, concentration(1,2-Diacyl-sn-glycerol) 0.1 mol, concentration(CDPethanolamine) 7e-06 to 5e-05 M
  - forward direction; activated by Phosphatidylcholine; rate law Michaelis-Menten; recombinant; pH 8, 25 °C; Vmax 1.367e-07 mol s^-1 g^-1, concentration(Phosphatidylcholine) 0.1 mol, concentration(CDPethanolamine) 0.0004 M, concentration(1,2-Diacyl-sn-glycerol) 0.02 to 0.085 mol, concentration(unknown compound) 0.1 to 0.25 mg/ml, Km(1,2-Diacyl-sn-glycerol) 0.043 mol
Saccharomyces cerevisiae: ethanolaminephosphotransferase (EC 2.7.8.1), EPT1 (P22140). Source: sn-1,2-diacylglycerol choline- and ethanolaminephosphotransferases in Saccharomyces cerevisiae. Mixed micellar analysis of the CPT1 and EPT1 gene products (PMID 1847919).
  - forward direction; cofactor Dioleoylphosphatidylcholine, Mg2+; rate law Michaelis-Menten; pH 7.5, 25 °C; concentration(Mg2+) 0.02 M, concentration(Dioleoylphosphatidylcholine) 0.1 mol, Vmax 2.25e-08 mol s^-1 g^-1, Km(CDPethanolamine) 2.2e-05 M, concentration(1,2-Diacyl-sn-glycerol) 0.1 mol, concentration(CDPethanolamine) 0 to 0.0003 M
  - forward direction; cofactor Dioleoylphosphatidylcholine, Mg2+; rate law Michaelis-Menten; pH 7.5, 25 °C; concentration(Mg2+) 0.02 M, concentration(Dioleoylphosphatidylcholine) 0.1 mol, concentration(CDPethanolamine) 0.0001 M, concentration(1,2-Diacyl-sn-glycerol) 0 to 0.1 mol, Km(1,2-Diacyl-sn-glycerol) 0.033 mol
  - forward direction; cofactor Mg2+, Dioleoylphosphatidylcholine; pH 7.5, 25 °C; Km(Mg2+) 0.0026 M, concentration(Dioleoylphosphatidylcholine) 0.1 mol, concentration(CDPethanolamine) 0.0001 M, concentration(1,2-Diacyl-sn-glycerol) 0.1 mol
  - forward direction; cofactor Mg2+, Dioleoylphosphatidylcholine; rate law Hill Cooperativity; pH 7.5, 25 °C; concentration(Mg2+) 0.02 M, Hill coefficient(Dioleoylphosphatidylcholine) 1.6, concentration(1,2-Diacyl-sn-glycerol) 0.1 mol, S_half(Dioleoylphosphatidylcholine) 0.025 mol, concentration(Phosphatidylethanolamine) 0.0001 M
Saccharomyces cerevisiae: ethanolaminephosphotransferase (EC 2.7.8.1), EPT1 (P22140), CPT1 (P17898). Source: sn-1,2-diacylglycerol choline- and ethanolaminephosphotransferases in Saccharomyces cerevisiae. Mixed micellar analysis of the CPT1 and EPT1 gene products (PMID 1847919).
  - forward direction; cofactor Dioleoylphosphatidylcholine, Mg2+; rate law Michaelis-Menten; pH 7.5, 25 °C; concentration(Mg2+) 0.02 M, concentration(Dioleoylphosphatidylcholine) 0.1 mol, concentration(CDPethanolamine) 0 to 0.0003 M, Vmax 2.1e-08 mol s^-1 g^-1, concentration(1,2-Diacyl-sn-glycerol) 0.1 mol, Km(CDPethanolamine) 2e-05 M

Reaction: CDPethanolamine + 1,2-Diacyl-sn-glycerol <-> CMP + Phosphatidylethanolamine (SABIO-RK)
Pathways: Biosynthesis of secondary metabolites; Glycerophospholipid metabolism; Kennedy pathway; Metabolic pathways
KEGG Reaction: R02057
MetaNetX Reaction: MNXR153167